EGFRAP function as a modulator of EGFR/Ras-dependent tissue hyperplasia
EGFRAP encodes a new negative regulator of the EGFR acting in both normal and oncogenic EGFR/Ras-driven tissue morphogenesis. Jennifer Soler Beatty, et al. PLoS Genet. 2021 Aug;17(8):e1009738. PMC8407591, F8

Schematic drawing depicting the mechanisms by which EGFRAP could limit EGFR/Ras activity in normal (A) and RasV12-dependent oncogenic cells (B). (A) In normal cells EGFRAP and PVRAP act as negative regulator of the EGFR. Expression of EGRAP is confined to cells with high levels of EGFR activity via the Notch pathway. EGFRAP elimination results in a slight increase in EGFR activity, which does not seem to affect normal morphogenesis. However, the simultaneous elimination of EGFRAP and PVRAP leads to a further enhancement of EGFR signaling with consequences in normal morphogenesis. (B) Oncogenic EGFR/Ras activity promotes, via activation of the Notch pathway, an increase in EGFRAP expression that, in turn, restrains both EGFR activity and its capacity to induce hyperplasia. Downregulation of EGFRAP releases this restraint leading to a further increase in EGFR/Ras pathway activity and tumor growth, which is enhanced by elimination of PVRAP.

Candidate Mus musculus genes, from OCR of the figure and alias matching: ras, di, Egfr, ap
